Causal activity model. Organism: Xenopus laevis.

1. activity of pou5f3.2.L [PMID 16860542]
   is causally upstream of or within gastrulation with mouth forming second [PMID 16860542]; anterior/posterior axis specification [PMID 16860542]; head development [PMID 16860542]; neural tube formation [PMID 16860542]; post-anal tail morphogenesis [PMID 16860542]
2. activity of pou5f3.3.L [PMID 16860542]
   is causally upstream of or within gastrulation with mouth forming second [PMID 16860542]; anterior/posterior axis specification [PMID 16860542]; head development [PMID 16860542]; neural tube formation [PMID 16860542]; post-anal tail morphogenesis [PMID 16860542]
3. activity of nodal.L [PMID 16860542]
   is causally upstream of or within dorsal/ventral axis specification [PMID 16860542]
4. activity of nodal5.L [PMID 16860542]
   is causally upstream of or within dorsal/ventral axis specification [PMID 16860542]
5. activity of nodal2.L [PMID 16860542]
   is causally upstream of or within dorsal/ventral axis specification [PMID 16860542]
6. activity of pou5f3.L [PMID 16860542]
   is causally upstream of or within gastrulation with mouth forming second [PMID 16860542]

Gene products: nodal.L, nodal2.L, nodal5.L, pou5f3.2.L, pou5f3.3.L, pou5f3.L

Model: XB-ART-105: Xenopus POU factors of subclass V inhibit activin/nodal signaling during gastrulation.